A KEGG ortholog group

[Pathways]
Virion - Bacteriophages T4 and T7 (map03259)

[Functional classification]
KEGG Orthology (KO) > Brite Hierarchies > Viral protein families > Viral proteins
Viral proteins > dsDNA viruses (phages) > Escherichia phage

The ortholog described above: Straboviridae baseplate protein Gp9
KEGG ortholog K26779
Symbol: gp9

[Cross-references]
TC: 1.K.1.1.1

[References]
Prilipov AG et al. Nucleotide sequences of bacteriophage T4 genes 9, 10 and 11. Nucleic Acids Res 17:3303 (1989) PMID:2726468
Kostyuchenko VA et al. The structure of bacteriophage T4 gene product 9: the trigger for tail contraction. Structure 7:1213-22 (1999) doi:10.1016/s0969-2126(00)80055-6
